Organism: Homo sapiens
Source: CollecTRI2
Regulator class: candidate transcription cofactor
Content: signed links from curated resources and from text mining of abstracts (ExTRI2); counts in brackets are statements of an increase or a decrease

Activated targets (3):
- STAT3 (signal transducer and activator of transcription 3): ExTRI2; PMID 19150989
- CCN2 (cellular communication network factor 2): ExTRI2; PMID 30305582
- TGFB1 (transforming growth factor beta 1): ExTRI2; PMID 30305582

Repressed targets (1):
- CDH1 (cadherin 1): ExTRI2; PMID 14611677

Regulator: MKKS (MKKS centrosomal shuttling protein)
